MNXR165419: long-chain-aldehyde dehydrogenase

Reaction: NADH + a long-chain fatty acid = a long-chain fatty aldehyde + NAD(+) + H2O
Not balanced or not checked.
EC numbers: 1.2.1.48 (long-chain-aldehyde dehydrogenase)

The same reaction in each source database:
- Rhea 10652: a long-chain fatty aldehyde + NAD(+) + H2O = a long-chain fatty acid + NADH + 2 H(+)
